Marcksl1: innate immunity interactions
Curated in InnateDB. Organism: Mus musculus.

- Marcksl1 interacts with Irf8 (physical association; Marcksl1 dna). chromatin immunoprecipitation array, macrophage, ascites, PMID 21731497